opposing roles of aif in apoptosis and cell survival
Signed pathway graph from BioCarta. Organism: Homo sapiens.
Genes (3): AIFM1, BCL2L1, PARP1

- BCL2L1 inhibits (-) PDCD8
- DNA damage activates or gives rise to (+) PARP1
- PARP1 activates or gives rise to (+) PARP1; PDCD8
- PDCD8 promotes (+) DNA fragmentation during apoptosis (process); removal of superoxide radicals (process)